PSMA4 (Homo sapiens): relations recorded in Comparative Toxicogenomics Database
Pathway Commons computed the links between genes from records about chemicals. Many just mean that two genes share a chemical or a treatment in the cited papers.

PSMA4 has its state changed by AQP7 [PMID 11972053, 32406909]; AQP9 [PMID 11972053, 19341753, 32406909]; AS3MT [PMID 28537708, 32406909]; CTSL [PMID 23968587, 32406909]; GSTO1 [PMID 16930657, 32406909]; PNP [PMID 12928150, 19248796, 32406909]; SLCO1B1 [PMID 16479312, 32406909].
PSMA4 is affected by (-)-epigallocatechin 3-gallate [PMID 31195006]; 4,4'-sulfonyldiphenol [PMID 34186270]; Bisphenol B [PMID 34186270]; CD437 [PMID 12958071]; FR900359 [PMID 37730182]; N-benzyloxycarbonyl-L-leucyl-L-leucyl-L-leucinal [PMID 31806706]; aristolochic acid A [PMID 33212167]; arsenite(3-) [PMID 32406909]; benzo[a]pyrene [PMID 27901495]; bisphenol A [PMID 29275510, 33221593, 34186270]; bisphenol F [PMID 34186270]; dicrotophos [PMID 28302478]; doxorubicin [PMID 17346995]; hydralazine [PMID 17183730]; isotretinoin [PMID 20436886]; ivermectin [PMID 32959892]; nickel atom [PMID 23195993]; nickel sulfate [PMID 18651567]; ozone [PMID 35430440]; picoxystrobin [PMID 33512557]; poly(propyleneimine) analog [PMID 16308212]; rotenone [PMID 33512557]; uranium atom [PMID 15672453]; valproic acid [PMID 17183730].
PSMA4 is in a complex with G3BP1.